Regulated entity: RXR
Type: protein family
Organism: Homo sapiens
Identifier: SIGNOR-PF44
Members: RXRA, RXRB, RXRG

Curated causal relations that act on it:
- RAR (protein family: RARA, RARB, RARG) up-regulates the activity of RXR (protein family) by binding.
  Evidence (PMID 1310351; Homo sapiens): Cellular responsiveness to retinoic acid and its metabolites is conferred through two structurally and pharmacologically distinct families of receptors: the retinoic acid receptors (RAR) and the retinoid X receptors (RXR). Here we report that the transcriptional activity of RAR and RXR can be reciprocally modulated by direct interactions between the two proteins.
- 9-cis-retinoic acid (chemical) up-regulates the activity of RXR (protein family) by chemical activation.
  Evidence (PMID 18321241; Homo sapiens): Alitretinoin (9-cis-retinoic acid) is a unique panagonist retinoid, capable of binding to all six known retinoid receptors (RAR-alpha, -beta, -gamma, and RXR-alpha, -beta, -gamma).
- all-trans-retinoic acid (small molecule) up-regulates the activity of RXR (protein family) by chemical activation.
  Evidence (PMID 17132853; Homo sapiens): The physiological effects of retinoic acids (RAs) are mediated by members of two families of nuclear receptors, the retinoic acid receptors (RARs) and the retinoid X receptors (RXRs), which are encoded by three distinct human genes, RXRalpha, RXRbeta, and RXRgamma.
- bexarotene (chemical) up-regulates the activity of RXR (protein family) by chemical activation.
  Evidence (PMID 17483357; Homo sapiens, non-small cell lung cancer cell): Bexarotene (LGD1069, Targretin), a selective retinoid X receptor agonist, prevents and reverses gemcitabine resistance in NSCLC cells by modulating gene amplification.